Simplified metabolic network indicating major pathways of volatile organic compound (VOC) synthesis and associated CO2 decarboxylation processes in the light
Heat Waves Change Plant Carbon Allocation Among Primary and Secondary Metabolism Altering CO2 Assimilation, Respiration, and VOC Emissions. Christiane Werner, et al. Front Plant Sci. 2020;11:1242. PMC7456945, F6

Simplified metabolic network indicating major pathways of volatile organic compound (VOC) synthesis and associated CO2 decarboxylation processes in the light. Dark red arrows indicate potential sources of upregulated day CO2 flux during heat stress (from C1-pyruvate), blue denotes CO2 decarboxylation from C2-pyruvate. Dashed lines: low flux in the heat and under light. Pathway names in grey, enzymes in italic. Acetyl-CoA, acetyl coenzyme-A; AA, amino acids; DMAPP, dimethylallyl diphosphate; GA3P, glyceraldehyde-3-phosphate; GPP, geranyl diphosphate; GPP, geranyl diphosphate; IPP, isopentenyl pyrophosphate; LOX, lipoxygenase; MEP, MEP,2-C-methyl-D-erythritol 4-phosphate; MVA, mevalonate; OAA, oxaloacetate; PDH, pyruvate dehydrogenase; mPDH, mitochondrial PDH; cPDH, chloroplastic PDH; PDC, pyruvate decarboxylase; PEP, phosphoenolpyruvate; PEPC, PEP carboxylase; Phe, phenylalanine; PPP, pentose phosphate pathway; TCA, tricarboxylic acid cycle. Information partially derived from (; ; ; ).

Possible Homo sapiens genes, matched automatically to the figure's text: PEPC, PDC, KLHL27, LOX
